tetralol
Homo sapiens, Comparative Toxicogenomics Database, MeSH C019106

Interactions in context:
- AKR1C1 protein affects the oxidation of tetralol (PMID 12604236)
- AKR1C1 protein results in increased metabolism of tetralol (PMID 23165153)
- AKR1C2 protein affects the oxidation of tetralol (PMID 12604236)
- AKR1C3 protein affects the oxidation of tetralol (PMID 12604236)
- AKR1C3 protein results in increased metabolism of tetralol (PMID 23165153)
- AKR1C4 protein affects the oxidation of tetralol (PMID 12604236)
